Norcodeine (cpd16390) in ModelSEED biochemistry

formula C17H20NO3, charge 1, mass 285.0; SMILES COc1ccc2c3c1O[C@H]1[C@@H](O)C=C[C@H]4[C@@H](C2)[NH2+]CC[C@@]341; InChIKey HKOIXWVRNLGFOR-KOFBORESSA-O

Synonyms: N-Desmethylcodeine

KEGG C16576

Formed in:
- Codeine => Norcodeine (rxn11792, EC 1.14.14.1)
- O2 + Codeine + Reduced flavoprotein <=> H2O + Formaldehyde + Oxidized flavoprotein + Norcodeine (rxn12031, EC 1.14.14.1)